Organism: Homo sapiens
Source: ComPPI, location

Members (8895):
2, A0A024QYR3, A0A024QYR8, A0A024QYS2, A0A024R5K5, A0A024R6A3, A0A024R9N3, A0A024RAW7, A0A024RCV5, A0A024RD84, A0A024RDS4, A0A087WT87, A0A087WU07, A0A087WUF9, A0A087WVQ6, A0A087WW63, A0A087WXB0, A0A087WXD1, A0A087WXP3, A0A087WY96, A0A087WYF4, A0A087WYJ3, A0A087WYS9, A0A087X0U3, A0A087X235, A0A090N7X6, A0A0A0MR67, A0A0A0MR82, A0A0A0MSA1, A0A0A0MT39, A0A0A0MTF1, A0A0A0MTI6, A0A0A8K8F5, A0A0B4J1R0, A0A0B4J1S3, A0A0C4DFM1, A0A0C4DFP3, A0A0C4DFS1, A0A0C4DG17, A0A0C4DGE9, A0A0D9SEX5, A0A0K0K1I9, A0A0K0K1J1, A0A0S2Z310, A0A0S2Z392, A0A0S2Z3Q6, A0A0S2Z3R3, A0A0S2Z3W6, A0A0S2Z4C6, A0A0S2Z4D2
A0A0S2Z4J3, A0A0S2Z4M4, A0A0S2Z4S4, A0A0S2Z4U3, A0A0S2Z579, A0A0S2Z5F5, A0A0S2Z5F9, A0A0S2Z5K4, A0A126GVA1, A0A126GVG1, A0A126GVK0, A0A126GVR4, A0A126GW60, A0A126GW81, A0A126GW96, A0A140TA84, A0A140TA86, A0A140VJE6, A0A140VJE8, A0A140VJI3, A0A140VJU7, A0A140VJU8, A0A140VJW2, A0A140VK12, A0A140VK16, A0A140VK92, A0A140VKA2, A0A140VKF5, A0A141AXF1, A0A1B0GUN6, A0A1B0GV11, A0A1B1RVA9, A0A1C7CYY3, A0A1L5BXV2, A0A1L7NY50, A0A1U9X797, A0S183, A0S2M1, A1BG, A1L306, A1L4Q0, A2A2L3, A2A2U1, A2M, A2ML1, A3KLL5, A3QNQ0, A4D0S9, A4D1N4, A4D1Q0
A4D1W7, A4D2M9, A4GALT, A4GNT, A5JJ20, A5JSJ9, A6NNI4, A7E2E5, A7LNJ1, A8K0G1, A8K1F6, A8K2L2, A8K3B9, A8K3D2, A8K3L7, A8K3M3, A8K4H5, A8K4L6, A8K693, A8K769, A8K7F2, A8K8P8, A8K910, A8K9K1, A8K9V7, A8KA85, A8KAE3, A8MT72, A8MU75, A8MVV6, A9UGY9, A9XTE5, AAAS, AADAC, AAK1, AAMP, AARS1, AATK, ABCA1, ABCA10, ABCA12, ABCA13, ABCA2, ABCA3, ABCA4, ABCA5, ABCA6, ABCA7, ABCA9, ABCB1
ABCB10, ABCB11, ABCB4, ABCB6, ABCB7, ABCB8, ABCB9, ABCC1, ABCC10, ABCC11, ABCC12, ABCC2, ABCC3, ABCC4, ABCC5, ABCC6, ABCC8, ABCC9, ABCD1, ABCD2, ABCD3, ABCD4, ABCE1, ABCF1, ABCF2, ABCF3, ABCG1, ABCG2, ABCG4, ABCG5, ABCG8, ABHD1, ABHD12, ABHD14A, ABHD15, ABHD16A, ABHD17A, ABHD17B, ABHD2, ABHD3, ABHD6, ABI1, ABI3, ABI3BP, ABL1, ABO, ABR, ABTB3, ACAA1, ACACB
ACADVL, ACAN, ACAP1, ACAP2, ACBD3, ACBD5, ACE, ACE2, ACER1, ACER3, ACHE, ACKR1, ACKR2, ACKR3, ACKR4, ACLY, ACOX1, ACOX3, ACP2, ACP3, ACP7, ACR, ACRBP, ACSBG2, ACSL1, ACSL3, ACSL4, ACSL5, ACSL6, ACTB, ACTC1, ACTG1, ACTN1, ACTR1B, ACTR2, ACTR3, ACVR1, ACVR1B, ACVR1C, ACVR2A, ACVR2B, ACVRL1, ACY3, ADA, ADA2, ADAM10, ADAM11, ADAM12, ADAM15, ADAM17
ADAM19, ADAM2, ADAM21, ADAM22, ADAM23, ADAM28, ADAM30, ADAM32, ADAM33, ADAM8, ADAM9, ADAMTS1, ADAMTS10, ADAMTS12, ADAMTS13, ADAMTS17, ADAMTS18, ADAMTS2, ADAMTS3, ADAMTS4, ADAMTS5, ADAMTS6, ADAMTS7, ADAMTS9, ADAMTSL1, ADAMTSL2, ADAMTSL3, ADAMTSL4, ADAMTSL5, ADAP2, ADAR, ADCK2, ADCK5, ADCY1, ADCY10, ADCY2, ADCY3, ADCY4, ADCY5, ADCY6, ADCY7, ADCY8, ADCY9, ADCYAP1, ADCYAP1R1, ADD1, ADD2, ADD3, ADGRA1, ADGRA2
ADGRA3, ADGRB1, ADGRB2, ADGRB3, ADGRD1, ADGRE2, ADGRE5, ADGRF3, ADGRF5, ADGRG1, ADGRG3, ADGRG5, ADGRG6, ADGRG7, ADGRL1, ADGRL2, ADGRL3, ADGRV1, ADI1, ADIPOQ, ADIPOR1, ADIPOR2, ADM, ADM2, ADORA1, ADORA2A, ADORA2B, ADORA3, ADPGK, ADRA1A, ADRA1B, ADRA1D, ADRA2A, ADRA2B, ADRA2C, ADRB1, ADRB2, ADRB3, ADRM1, ADTRP, AEBP1, AEBP2, AFG1L, AFG3L2, AFM, AFP, AGA, AGAP2, AGAP3, AGBL5
AGER, AGFG2, AGGF1, AGK, AGMO, AGO2, AGO3, AGO4, AGPAT1, AGPAT2, AGPAT3, AGPAT4, AGPAT5, AGPS, AGR2, AGRN, AGRP, AGT, AGTR1, AGTR2, AGTRAP, AHCYL1, AHNAK, AHSG, AIDA, AIF1, AIF1L, AIFM1, AIFM2, AIG1, AIMP1, AIMP2, AIP, AJAP1, AJUBA, AK6, AKAP1, AKAP10, AKAP12, AKAP13, AKAP5, AKAP6, AKAP7, AKAP8, AKIRIN1, AKIRIN2, AKNA, AKT1, AKT2, AKT3
AKTIP, ALB, ALCAM, ALDH16A1, ALDH18A1, ALDH3A2, ALDH3B1, ALDOA, ALG1, ALG10, ALG10B, ALG11, ALG12, ALG14, ALG2, ALG3, ALG5, ALG6, ALG8, ALG9, ALK, ALMS1, ALOX12, ALOX15, ALOX15B, ALOX5, ALOX5AP, ALPG, ALPI, ALPL, ALPP, ALS2, ALYREF, AMBN, AMBP, AMER1, AMER2, AMER3, AMFR, AMH, AMHR2, AMIGO1, AMIGO2, AMIGO3, AMMECR1, AMN, AMOT, AMPH, AMTN, AMY1A
AMY1B, AMY1C, AMY2A, AMY2B, ANAPC11, ANG, ANGPT1, ANGPT2, ANGPT4, ANGPTL1, ANGPTL2, ANGPTL3, ANGPTL4, ANGPTL5, ANGPTL6, ANGPTL7, ANGPTL8, ANK1, ANK2, ANK3, ANKAR, ANKFY1, ANKH, ANKLE2, ANKRA2, ANKRD13A, ANKRD13B, ANKRD13C, ANKRD13D, ANKRD17, ANKRD27, ANKRD46, ANKS1B, ANKZF1, ANO1, ANO10, ANO3, ANO5, ANO6, ANO8, ANO9, ANOS1, ANPEP, ANTKMT, ANTXR1, ANTXR2, ANXA1, ANXA11, ANXA13, ANXA2
ANXA2P2, ANXA3, ANXA5, ANXA6, ANXA7, AOAH, AOC1, AOC2, AOC3, AP1B1, AP1G1, AP1G2, AP1M1, AP1M2, AP1S1, AP1S2, AP1S3, AP2A1, AP2A2, AP2B1, AP2M1, AP2S1, AP3B1, AP3B2, AP3D1, AP3M1, AP3M2, AP3S1, AP3S2, AP4B1, AP4E1, AP4M1, AP4S1, AP5M1, AP5S1, APBA1, APBB1, APBB1IP, APBB2, APC, APC2, APCDD1, APCDD1L, APCS, APH1A, APH1B, API5, APLN, APLNR, APLP1
APLP2, APMAP, APOA1, APOA2, APOA4, APOA5, APOB, APOC1, APOC2, APOC3, APOC4, APOD, APOE, APOF, APOH, APOL1, APOL2, APOL3, APOL4, APOL5, APOL6, APOLD1, APOM, APOO, APOOL, APP, APPBP2, APPL1, APPL2, AQP1, AQP10, AQP11, AQP2, AQP3, AQP4, AQP5, AQP6, AQP8, AQP9, AQR, ARAP1, ARAP3, ARC, ARCN1, AREG, ARF1, ARF4, ARF5, ARF6, ARFGAP2
ARFGAP3, ARFGEF1, ARFGEF2, ARFGEF3, ARFRP1, ARG1, ARHGAP10, ARHGAP15, ARHGAP17, ARHGAP21, ARHGAP27, ARHGAP32, ARHGAP35, ARHGAP39, ARHGAP44, ARHGAP45, ARHGAP5, ARHGDIB, ARHGDIG, ARHGEF1, ARHGEF11, ARHGEF12, ARHGEF18, ARHGEF2, ARHGEF25, ARHGEF28, ARHGEF39, ARHGEF4, ARID2, ARK2N, ARL1, ARL13B, ARL3, ARL4A, ARL4C, ARL4D, ARL6, ARL6IP1, ARL6IP5, ARL6IP6, ARL8A, ARL8B, ARLN, ARMC10, ARMCX1, ARMCX2, ARMCX3, ARMH3, ARMH4, ARPC3
ARRB1, ARRB2, ARRDC1, ARRDC3, ARRDC4, ARSG, ART1, ART3, ART4, ART5, ARTN, ARV1, ASAH1, ASAH2, ASAP1, ASAP2, ASCC3, ASGR1, ASGR2, ASIC1, ASIC2, ASIC3, ASIC4, ASIP, ASPH, ASPHD2, ASPRV1, ASPSCR1, ASTL, ASTN1, ASTN2, ATAD1, ATAD3A, ATAD3B, ATAT1, ATF2, ATF4, ATF6, ATF6B, ATF7IP, ATG12, ATG14, ATG16L1, ATG2A, ATG2B, ATG4C, ATG5, ATG9A, ATG9B, ATIC
ATL1, ATL2, ATL3, ATN1, ATOSB, ATP10A, ATP10D, ATP11A, ATP11B, ATP11C, ATP12A, ATP13A1, ATP13A2, ATP13A3, ATP13A4, ATP1A1, ATP1A2, ATP1A3, ATP1A4, ATP1B1, ATP1B2, ATP1B3, ATP1B4, ATP2A1, ATP2A2, ATP2A3, ATP2B1, ATP2B2, ATP2B3, ATP2B4, ATP2C1, ATP2C2, ATP4A, ATP4B, ATP5F1A, ATP5F1B, ATP5F1C, ATP5F1D, ATP5F1E, ATP5F1EP2, ATP5MC1, ATP5MC2, ATP5MC3, ATP5ME, ATP5MF, ATP5MG, ATP5MJ, ATP5MK, ATP5PB, ATP5PD
ATP5PF, ATP5PO, ATP6AP1, ATP6AP2, ATP6V0A1, ATP6V0A2, ATP6V0A4, ATP6V0B, ATP6V0C, ATP6V0D1, ATP6V0D2, ATP6V0E1, ATP6V0E2, ATP6V1B1, ATP6V1B2, ATP6V1D, ATP6V1F, ATP7A, ATP7B, ATP8A1, ATP8A2, ATP8B1, ATP8B2, ATP8B4, ATP9A, ATP9B, ATPSCKMT, ATRAID, ATRN, ATRNL1, ATXN10, ATXN2, ATXN2L, AUP1, AUTS2, AVEN, AVL9, AVP, AVPR1A, AVPR1B, AVPR2, AXIN1, AXL, AZGP1, AZIN2, AZU1, B0YIW5, B1AKP1, B1AKY9, B1ALD3
B1ALM3, B1AMU0, B1APZ0, B2M, B2R7Y7, B2R8G6, B2R933, B2R9H7, B2RAH2, B2RBI0, B2RBR4, B2RD31, B2RDG1, B3GALNT1, B3GALNT2, B3GALT1, B3GALT2, B3GALT4, B3GALT5, B3GALT6, B3GAT1, B3GAT3, B3GLCT, B3GNT2, B3GNT3, B3GNT4, B3GNT5, B3GNT7, B3GNT9, B3KNZ3, B3KPG6, B3KQP5, B3KQX9, B3KRR2, B3KSJ4, B3KTH0, B3KTQ4, B3KUN4, B3KVJ8, B3KVQ4, B3KWH9, B3KWR9, B3KX12, B3KXK0, B3KXV3, B3KY34, B3KY85, B4DF14, B4DFF3, B4DH88
B4DJ71, B4DK09, B4DKD1, B4DKH4, B4DMN2, B4DMY6, B4DNL2, B4DNL4, B4DQ23, B4DR18, B4DRN8, B4DRS6, B4DSN5, B4DTF9, B4DTG3, B4DVP5, B4DXN7, B4DY26, B4DYV1, B4E0R1, B4E0R9, B4E0X6, B4E140, B4E1G1, B4E1S6, B4E295, B4E2B8, B4E2Q0, B4E2V7, B4E3A9, B4E3T1, B4GALNT1, B4GALNT2, B4GALNT3, B4GALNT4, B4GALT1, B4GALT2, B4GALT3, B4GALT4, B4GALT5, B4GALT6, B4GALT7, B4GAT1, B5M450, B5TYJ1, B6D4Y2, B7Z1L9, B7Z1N8, B7Z1X9, B7Z1Y9
B7Z242, B7Z2I3, B7Z2R7, B7Z375, B7Z3M9, B7Z4Q7, B7Z591, B7Z5C5, B7Z5G5, B7Z5N5, B7Z6K2, B7Z768, B7Z7U4, B7Z9B9, B7ZL91, B7ZLD8, B8Q183, B9D1, B9D2, BAALC, BACE1, BACE2, BAD, BAG5, BAG6, BAIAP2, BAK1, BAMBI, BASP1, BAX, BBS1, BBS2, BBS4, BBS5, BBS7, BBS9, BCAM, BCAN, BCAP29, BCAP31, BCHE, BCL10, BCL2, BCL2L1, BCL2L10, BCL2L11, BCL2L12, BCL2L13, BCL2L14, BCL2L2
BCL7A, BCR, BCS1L, BDH1, BDKRB1, BDKRB2, BDNF, BEAN1, BECN1, BEGAIN, BEST1, BEST2, BET1, BET1L, BFAR, BFSP1, BFSP2, BGLAP, BGN, BICD1, BICRA, BICRAL, BID, BIK, BIN1, BIN2, BIRC5, BIRC6, BLCAP, BLK, BLNK, BLOC1S1, BLOC1S2, BLOC1S6, BLTP1, BMI1, BMP1, BMP10, BMP15, BMP2, BMP3, BMP4, BMP5, BMP6, BMP7, BMP8B, BMPER, BMPR1A, BMPR1B, BMPR2
BNIP1, BNIP3, BNIP3L, BOC, BOD1L1, BOK, BORCS5, BORCS6, BORCS7, BORCS8, BPI, BPIFA1, BPIFA2, BPIFB1, BPIFB2, BPIFB3, BPNT2, BRAF, BRAT1, BRD10, BRI3, BRI3BP, BRICD5, BRINP2, BRINP3, BRME1, BROX, BSCL2, BSDC1, BSG, BSND, BSPRY, BST1, BST2, BTC, BTD, BTK, BTLA, BTN1A1, BTN2A1, BTN2A2, BTN3A1, BTN3A2, BTN3A3, BTNL3, BTNL8, BUB1, BYSL, BZW1, BZW2
C11orf16, C11orf24, C11orf87, C16orf54, C16orf89, C19orf12, C19orf18, C19orf44, C1GALT1, C1GALT1C1, C1QA, C1QB, C1QBP, C1QC, C1QL1, C1QL3, C1QL4, C1QTNF1, C1QTNF2, C1QTNF3, C1QTNF4, C1QTNF5, C1QTNF6, C1QTNF7, C1QTNF8, C1QTNF9, C1QTNF9B, C1R, C1RL, C1S, C1orf115, C1orf159, C1orf162, C1orf43, C2, C20orf141, C2CD2, C2CD2L, C2CD5, C2orf74, C2orf88, C3, C3AR1, C3orf20, C3orf33, C4A, C4B, C4BPA, C4BPB, C5
C5AR1, C5AR2, C6, C6KE32, C6orf15, C6orf89, C7, C8A, C8B, C8G, C9, C9J5X1, C9J7S5, C9J8P9, C9JGI4, C9JKI3, C9JRZ6, C9orf40, C9orf72, CA10, CA11, CA12, CA14, CA2, CA4, CA6, CA9, CABP1, CABP2, CABS1, CABYR, CACFD1, CACHD1, CACNA1A, CACNA1B, CACNA1C, CACNA1D, CACNA1E, CACNA1F, CACNA1G, CACNA1H, CACNA1I, CACNA1S, CACNA2D1, CACNA2D2, CACNA2D3, CACNB1, CACNB2, CACNB3, CACNG1
CACNG2, CACNG3, CACNG4, CACNG5, CACNG7, CAD, CADM1, CADM2, CADM3, CADM4, CADPS, CADPS2, CALCA, CALCB, CALCOCO2, CALCR, CALCRL, CALHM3, CALHM4, CALHM5, CALN1, CALR, CALU, CALY, CAMK1G, CAMK2A, CAMK2B, CAMK2D, CAMK2G, CAMK2N1, CAMKV, CAMLG, CAMP, CAND1, CANT1, CANX, CAP1, CAP2, CAPN1, CAPN15, CAPN2, CAPNS1, CAPNS2, CAPRIN1, CAPRIN2, CAPZA2, CAPZA3, CARD11, CARD16, CARD19
CARMIL1, CARMIL2, CARTPT, CASD1, CASK, CASKIN1, CASKIN2, CASP1, CASP14, CASP2, CASP4, CASQ1, CASR, CAST, CAT, CATIP, CATSPER1, CATSPER2, CATSPER3, CATSPER4, CATSPERD, CATSPERG, CAV1, CAV2, CAV3, CAVIN1, CAVIN2, CAVIN3, CAVIN4, CBARP, CBFA2T3, CBFB, CBL, CBLIF, CBLL1, CBLN1, CBLN2, CBLN3, CBLN4, CC2D1A, CCBE1, CCDC107, CCDC126, CCDC134, CCDC136, CCDC167, CCDC180, CCDC47, CCDC51, CCDC68
CCDC71L, CCDC77, CCDC78, CCDC80, CCDC88A, CCDC88B, CCDC90B, CCDC91, CCDC9B, CCK, CCKAR, CCKBR, CCL1, CCL11, CCL13, CCL14, CCL15, CCL16, CCL17, CCL18, CCL19, CCL2, CCL20, CCL21, CCL22, CCL23, CCL24, CCL25, CCL26, CCL27, CCL28, CCL3, CCL3L1, CCL4, CCL4L1, CCL5, CCL7, CCL8, CCN1, CCN2, CCN3, CCN4, CCN5, CCN6, CCNB1, CCNB2, CCND1, CCND2, CCND3, CCNY
CCPG1, CCR1, CCR10, CCR2, CCR3, CCR4, CCR5, CCR6, CCR7, CCR8, CCR9, CCRL2, CCS, CCSER1, CCSER2, CCT2, CCT6A, CCZ1, CCZ1B, CD101, CD109, CD14, CD151, CD160, CD163, CD164, CD164L2, CD177, CD180, CD19, CD1A, CD1B, CD1D, CD1E, CD2, CD200, CD200R1, CD207, CD209, CD22, CD226, CD24, CD244, CD247, CD248, CD27, CD274, CD276, CD28, CD300A
CD300C, CD300E, CD300LB, CD300LD, CD300LF, CD300LG, CD302, CD320, CD33, CD34, CD36, CD37, CD38, CD3D, CD3E, CD3G, CD4, CD40, CD40LG, CD44, CD46, CD47, CD48, CD5, CD52, CD53, CD55, CD58, CD59, CD5L, CD6, CD63, CD68, CD69, CD7, CD70, CD72, CD74, CD79A, CD79B, CD80, CD81, CD82, CD83, CD84, CD86, CD8A, CD8B, CD9, CD93
CD96, CD99, CD99L2, CDAN1, CDC42, CDC42BPB, CDC42EP1, CDC42EP2, CDC42EP3, CDC42EP4, CDC42EP5, CDC42SE1, CDC42SE2, CDC5L, CDC6, CDC7, CDCA8, CDCP1, CDH1, CDH10, CDH11, CDH12, CDH13, CDH15, CDH16, CDH17, CDH18, CDH19, CDH2, CDH22, CDH23, CDH24, CDH26, CDH3, CDH4, CDH5, CDH6, CDH7, CDH8, CDH9, CDHR1, CDHR2, CDHR3, CDHR5, CDIP1, CDIPT, CDK1, CDK14, CDK16, CDK4
CDK5, CDK5R1, CDK5R2, CDK5RAP3, CDK9, CDKAL1, CDKN2AIP, CDNF, CDON, CDR1, CDS1, CDS2, CDSN, CEACAM1, CEACAM19, CEACAM21, CEACAM3, CEACAM5, CEACAM6, CEACAM7, CEACAM8, CEL, CELA1, CELA2B, CELA3A, CELA3B, CELF1, CELSR1, CELSR2, CELSR3, CEMIP, CEMIP2, CEND1, CENPC, CENPE, CENPS, CEP131, CEP290, CEP350, CEP41, CEP55, CEPT1, CER1, CERK, CERS1, CERS2, CERS3, CERS4, CERS5, CERS6
CETP, CFAP65, CFB, CFC1, CFD, CFH, CFHR1, CFHR2, CFHR3, CFHR4, CFI, CFL1, CFP, CFTR, CGA, CGB1, CGB2, CGB7, CGB8, CH25H, CHAD, CHCHD3, CHCHD6, CHD4, CHD5, CHDH, CHERP, CHGA, CHGB, CHI3L1, CHI3L2, CHIA, CHIC2, CHID1, CHIT1, CHL1, CHMP1A, CHMP1B, CHMP2A, CHMP2B, CHMP3, CHMP4A, CHMP4B, CHMP4C, CHMP5, CHMP6, CHN2, CHODL, CHP1, CHP2
CHPF, CHPF2, CHPT1, CHRD, CHRDL1, CHRDL2, CHRM1, CHRM2, CHRM3, CHRM4, CHRNA1, CHRNA2, CHRNA3, CHRNA4, CHRNA5, CHRNA6, CHRNA7, CHRNA9, CHRNB1, CHRNB2, CHRNB3, CHRNB4, CHRND, CHRNE, CHRNG, CHST1, CHST10, CHST11, CHST12, CHST13, CHST14, CHST15, CHST3, CHST4, CHST6, CHST7, CHST8, CHST9, CHSY1, CHSY3, CHTF18, CHTF8, CIB1, CIB2, CILP, CILP2, CIMAP1D, CIP2A, CISD1, CISD2
CISH, CIT, CKAP4, CKAP5, CKB, CKLF, CKMT1A, CKMT2, CLASP1, CLASP2, CLCA1, CLCA2, CLCA4, CLCC1, CLCF1, CLCN1, CLCN2, CLCN3, CLCN5, CLCN6, CLCN7, CLDN1, CLDN10, CLDN11, CLDN12, CLDN14, CLDN15, CLDN16, CLDN17, CLDN18, CLDN19, CLDN2, CLDN20, CLDN22, CLDN23, CLDN3, CLDN4, CLDN5, CLDN6, CLDN7, CLDN8, CLDN9, CLDND1, CLDND2, CLEC10A, CLEC11A, CLEC12A, CLEC14A, CLEC16A, CLEC17A
CLEC18A, CLEC19A, CLEC1A, CLEC1B, CLEC2A, CLEC2B, CLEC2D, CLEC2L, CLEC3A, CLEC3B, CLEC4A, CLEC4C, CLEC4D, CLEC4E, CLEC4F, CLEC4G, CLEC4M, CLEC5A, CLEC7A, CLEC9A, CLGN, CLIC1, CLIC2, CLIC3, CLIC4, CLIC5, CLIC6, CLINT1, CLIP1, CLIP3, CLK3, CLMN, CLMP, CLN3, CLN5, CLN6, CLN8, CLPS, CLPSL2, CLPTM1, CLPTM1L, CLRN1, CLRN2, CLRN3, CLSTN1, CLSTN3, CLTA, CLTB, CLTC, CLTCL1
CLTRN, CLU, CLVS1, CLVS2, CMA1, CMAS, CMC2, CMKLR1, CMKLR2, CMTM1, CMTM2, CMTM3, CMTM4, CMTM5, CMTM6, CMTM7, CMTM8, CNDP1, CNDP2, CNEP1R1, CNFN, CNGA1, CNGA2, CNGA3, CNGB1, CNGB3, CNIH1, CNIH2, CNIH3, CNIH4, CNKSR1, CNKSR2, CNKSR3, CNMD, CNN2, CNNM1, CNNM2, CNNM3, CNNM4, CNOT1, CNOT10, CNOT2, CNOT6, CNOT7, CNOT9, CNP, CNPPD1, CNR1, CNR2, CNST
CNTFR, CNTN1, CNTN2, CNTN3, CNTN4, CNTN5, CNTNAP1, CNTNAP2, CNTNAP3, CNTNAP3B, CNTNAP4, CNTRL, COA1, COA3, COA5, COBL, COCH, COG1, COG2, COG3, COG4, COG5, COG6, COG7, COG8, COIL, COL10A1, COL11A1, COL11A2, COL12A1, COL13A1, COL14A1, COL15A1, COL16A1, COL17A1, COL18A1, COL19A1, COL1A1, COL1A2, COL20A1, COL23A1, COL24A1, COL25A1, COL26A1, COL2A1, COL3A1, COL4A1, COL4A2, COL4A3, COL4A4
COL4A5, COL4A6, COL5A1, COL5A2, COL5A3, COL6A1, COL6A2, COL6A3, COL6A5, COL7A1, COL8A1, COL8A2, COL9A1, COL9A2, COL9A3, COLEC10, COLEC11, COLEC12, COLGALT1, COLQ, COMMD1, COMP, COMT, COMTD1, COPA, COPB1, COPB2, COPE, COPG1, COPG2, COPS2, COPZ1, COPZ2, COQ10A, COQ10B, COQ2, COQ3, COQ4, COQ5, COQ6, COQ7, COQ8A, COQ8B, CORIN, CORO1A, CORO1C, CORO2B, CORO7, CORT, COX10
COX11, COX14, COX15, COX16, COX18, COX20, COX4I1, COX4I2, COX5A, COX5B, COX6A1, COX6A2, COX6C, COX7A2, COX7A2L, COX7B, COX7C, COX8A, CPA1, CPA2, CPA4, CPA5, CPA6, CPAMD8, CPB2, CPD, CPE, CPEB1, CPEB3, CPEB4, CPLANE1, CPLX3, CPLX4, CPM, CPN1, CPN2, CPNE1, CPNE2, CPNE3, CPNE6, CPNE7, CPSF2, CPSF6, CPSF7, CPT1A, CPT1B, CPT2, CPTP, CPVL, CPXM1
CPZ, CR1, CR2, CRACR2A, CRAMP1, CRAT, CRB1, CRB2, CRB3, CRBN, CRCP, CREB3, CREB3L1, CREB3L2, CREB3L3, CREB3L4, CREG1, CRELD1, CRELD2, CRH, CRHBP, CRHR1, CRHR2, CRIM1, CRIPTO, CRIPTO3, CRISP2, CRISP3, CRISPLD2, CRK, CRLF1, CRLF2, CRLS1, CRNN, CRP, CRTAC1, CRTAM, CRTAP, CRTC1, CRTC3, CRY2, CRYGD, CSE1L, CSF1, CSF1R, CSF2, CSF2RA, CSF2RB, CSF3, CSF3R
CSGALNACT1, CSGALNACT2, CSH1, CSH2, CSHL1, CSK, CSMD1, CSMD2, CSN1S1, CSN2, CSN3, CSNK1A1, CSNK1D, CSNK1G2, CSPG4, CSPG5, CST1, CST11, CST2, CST3, CST4, CST5, CST6, CST7, CST9, CST9L, CSTA, CTAGE1, CTAGE4, CTAGE6, CTAGE8, CTDNEP1, CTF1, CTHRC1, CTLA4, CTNNA1, CTNNA2, CTNNAL1, CTNNB1, CTNNBL1, CTNND1, CTPS1, CTRB1, CTRB2, CTRC, CTRL, CTSA, CTSB, CTSC, CTSF
CTSG, CTSK, CTSL, CTSO, CTSV, CTSW, CTSZ, CTTN, CTXN3, CUBN, CUL3, CUTA, CUX1, CUZD1, CX3CL1, CX3CR1, CXADR, CXCL1, CXCL10, CXCL11, CXCL12, CXCL13, CXCL14, CXCL16, CXCL17, CXCL2, CXCL3, CXCL5, CXCL6, CXCL8, CXCL9, CXCR1, CXCR2, CXCR3, CXCR4, CXCR5, CXorf66, CYB561, CYB561A3, CYB561D1, CYB561D2, CYB5A, CYB5B, CYB5D2, CYB5R1, CYB5R2, CYB5R3, CYBA, CYBB, CYBC1
CYBRD1, CYC1, CYFIP2, CYLD, CYP11A1, CYP11B1, CYP11B2, CYP17A1, CYP19A1, CYP1A1, CYP1A2, CYP1B1, CYP20A1, CYP26A1, CYP26B1, CYP27A1, CYP27C1, CYP2A13, CYP2A6, CYP2A7, CYP2B6, CYP2C18, CYP2C19, CYP2C8, CYP2C9, CYP2D6, CYP2E1, CYP2J2, CYP2S1, CYP2U1, CYP2W1, CYP39A1, CYP3A4, CYP3A5, CYP3A7, CYP46A1, CYP4A11, CYP4A22, CYP4B1, CYP4F11, CYP4F12, CYP4F2, CYP4F22, CYP4F8, CYP4V2, CYP4X1, CYP4Z2P, CYP51A1, CYP7B1, CYP8B1
CYRIB, CYS1, CYSLTR1, CYSLTR2, CYSTM1, CYTH1, CYTH2, CYTH3, CYTH4, CYYR1, D2CGD1, D2JYI1, D3DPA4, D3DX19, D6R9Q0, D6RA23, D6RAM0, D6RFM5, D6RHD0, DAAM1, DAB1, DAB2, DAB2IP, DAD1, DAG1, DAGLA, DAGLB, DAPP1, DARS1, DBH, DBNL, DCAF17, DCAKD, DCBLD1, DCBLD2, DCC, DCD, DCHS1, DCHS2, DCN, DCP1A, DCP1B, DCST1, DCSTAMP, DCT, DCTN1, DCTN2, DCUN1D3, DCXR, DDHD2
DDIT4L, DDN, DDOST, DDR1, DDR2, DDT, DDX1, DDX17, DDX18, DDX19A, DDX19B, DDX20, DDX21, DDX24, DDX39A, DDX3X, DDX3Y, DDX41, DDX42, DDX46, DDX47, DDX5, DDX50, DDX51, DDX52, DDX54, DDX55, DDX56, DDX6, DECR2, DEF6, DEFA1B, DEFA3, DEFA5, DEFA6, DEFB1, DEFB103B, DEFB104A, DEFB108B, DEFB118, DEFB121, DEFB124, DEFB127, DEFB128, DEFB131A, DEFB132, DEFB4A, DEGS1, DENND1A, DENND4C
DENND5A, DENND5B, DEPDC5, DERL1, DERL2, DERL3, DERPC, DES, DESI1, DGAT1, DGAT2, DGAT2L6, DGCR2, DGCR6, DGKA, DGKD, DGKE, DGKG, DGKH, DGKQ, DGKZ, DHCR24, DHCR7, DHDDS, DHFR2, DHH, DHODH, DHRS13, DHRS3, DHRS7, DHRS7B, DHRS9, DHRSX, DHX34, DHX38, DHX9, DIAPH1, DIO2, DIO3, DIP2B, DIPK1A, DIPK1B, DIPK2A, DIRAS1, DIRAS2, DIRAS3, DIS3, DISC1, DISP1, DISP3
DKK1, DKK2, DKK3, DKK4, DKKL1, DLC1, DLG1, DLG2, DLG4, DLG5, DLGAP1, DLGAP2, DLGAP3, DLGAP4, DLK1, DLK2, DLL1, DLL4, DLST, DMAC1, DMAC2L, DMBT1, DMD, DMP1, DMPK, DMTN, DMXL2, DNAJA1, DNAJA2, DNAJA3, DNAJA4, DNAJB11, DNAJB12, DNAJB14, DNAJB2, DNAJB4, DNAJB6, DNAJC1, DNAJC10, DNAJC11, DNAJC13, DNAJC14, DNAJC15, DNAJC16, DNAJC18, DNAJC19, DNAJC3, DNAJC4, DNAJC5, DNAJC5B
DNAJC7, DNAJC8, DNAJC9, DNER, DNHD1, DNM1L, DNM2, DOC2A, DOC2B, DOCK1, DOCK10, DOCK2, DOCK4, DOCK5, DOCK8, DOCK9, DOK3, DOK4, DOK7, DOLK, DOLPP1, DPAGT1, DPEP1, DPEP2, DPEP3, DPM1, DPM2, DPM3, DPP10, DPP4, DPP6, DPT, DPY19L1, DPY19L2, DPY19L2P1, DPY19L3, DPY19L4, DPYSL2, DPYSL3, DRAM1, DRAM2, DRAXIN, DRD1, DRD2, DRD3, DRD4, DRD5, DRG1, DRG2, DRP2
DSC1, DSC2, DSC3, DSCAM, DSCAML1, DSE, DSEL, DSG1, DSG2, DSG3, DSG4, DSP, DST, DSTYK, DTL, DTNA, DTNBP1, DTX3L, DUOX1, DUOX2, DUOXA1, DUSP11, DUSP15, DUSP18, DUSP21, DVL1, DVL2, DYM, DYNC1H1, DYNC1LI1, DYNC1LI2, DYNC2H1, DYNLL1, DYNLL2, DYNLRB1, DYSF, DZANK1, DZIP1L, E2F8, E5KNH5, E5KRP5, E5KRP6, E5KRX5, E5RGS2, E5RGY0, E7BSV0, E7EPC3, E7ESK6, E7ETB0, E7EVR1
E9PAP7, E9PAR0, E9PBI9, E9PCW1, E9PD10, E9PEE8, E9PEJ6, E9PFN4, E9PG18, E9PH60, E9PHB6, E9PI61, E9PJK1, E9PLR9, E9PM19, E9PM64, E9PSI1, EAF1, EBAG9, EBI3, EBP, EBPL, ECE1, ECE2, ECEL1, ECH1, ECI2, ECM1, ECM2, ECPAS, ECSCR, EDA, EDA2R, EDAR, EDC3, EDC4, EDDM3B, EDEM1, EDEM2, EDEM3, EDIL3, EDN1, EDN2, EDN3, EDNRA, EDNRB, EEA1, EEF1A1, EEF1AKMT4, EEF1AKMT4-ECE2
EEF1G, EEF2, EEIG1, EFCAB7, EFEMP1, EFEMP2, EFHD1, EFHD2, EFNA1, EFNA2, EFNA3, EFNA4, EFNA5, EFNB1, EFNB2, EFNB3, EFR3A, EFR3B, EFTUD2, EGF, EGFL6, EGFL7, EGFL8, EGFLAM, EGFR, EHBP1, EHBP1L1, EHD1, EHD2, EHD3, EHD4, EI24, EIF2AK2, EIF2AK3, EIF2B1, EIF2S1, EIF3A, EIF3D, EIF3E, EIF3F, EIF3H, EIF3K, EIF3L, EIF4A1, EIF4A3, EIF4EBP3, EIF4ENIF1, EIF4G1, EIF4G2, EIF4H
EIF5A, EIF5A2, EIF5AL1, ELANE, ELAPOR2, ELAVL1, ELFN1, ELFN2, ELMO1, ELMO2, ELMOD2, ELN, ELOVL1, ELOVL2, ELOVL3, ELOVL4, ELOVL5, ELOVL6, ELOVL7, ELSPBP1, EMB, EMC1, EMC10, EMC3, EMC4, EMC6, EMC7, EMC8, EMCN, EMD, EMID1, EMILIN1, EMILIN2, EMILIN3, EML4, EMP1, EMP2, EMP3, EN2, ENAM, ENDOD1, ENDOU, ENG, ENO1, ENO2, ENO3, ENOX1, ENOX2, ENPEP, ENPP1
ENPP2, ENPP3, ENPP4, ENPP5, ENPP6, ENPP7, ENTPD1, ENTPD2, ENTPD3, ENTPD4, ENTPD6, ENTPD7, ENTREP1, ENTREP2, ENTREP3, EPB41L2, EPB41L3, EPB42, EPCAM, EPDR1, EPHA1, EPHA10, EPHA2, EPHA3, EPHA4, EPHA5, EPHA6, EPHA7, EPHA8, EPHB1, EPHB2, EPHB3, EPHB4, EPHB6, EPHX1, EPHX4, EPM2A, EPN1, EPO, EPOR, EPPIN, EPPK1, EPRS1, EPS15, EPS15L1, EPS8, EPX, EPYC, ERAL1, ERAP1
ERAP2, ERAS, ERBB2, ERBB3, ERBB4, ERBIN, ERC1, ERCC6L, EREG, ERFE, ERG28, ERGIC1, ERGIC2, ERGIC3, ERLIN1, ERLIN2, ERMAP, ERMARD, ERMP1, ERN1, ERO1A, ERO1B, ERP29, ERRFI1, ERVFRD-1, ERVW-1, ESAM, ESM1, ESR1, ESRRA, ESYT1, ESYT2, ESYT3, ETAA1, ETFDH, ETNK1, EURL, EVA1A, EVA1B, EVA1C, EVC, EVC2, EVI2A, EVL, EWSR1, EXD3, EXOC1, EXOC2, EXOC4, EXOC7
EXOC8, EXOG, EXOSC10, EXPH5, EXT1, EXT2, EXTL1, EXTL2, EXTL3, EYS, EZR, F10, F11, F11R, F12, F13A1, F13B, F1T0D3, F1T0D4, F1T0E7, F1T0E8, F1T0I1, F2, F2R, F2RL1, F2RL2, F2RL3, F2YGG7, F3, F5, F5GYU8, F5H2D5, F5H459, F5H496, F5H4V9, F5H522, F5H6P3, F6SFB5, F7, F8, F8VUJ3, F8W6M3, F9, FA2H, FAAH, FAAH2, FADS1, FADS2, FADS3, FADS6
FAIM2, FAM118A, FAM120A, FAM124A, FAM135A, FAM151A, FAM156A, FAM162A, FAM163A, FAM163B, FAM168B, FAM169A, FAM171A1, FAM171A2, FAM171B, FAM174A, FAM178B, FAM180B, FAM187B, FAM199X, FAM200A, FAM209A, FAM20A, FAM20B, FAM20C, FAM210A, FAM210B, FAM221B, FAM234A, FAM234B, FAM241A, FAM241B, FAM24B, FAM3B, FAM3C, FAM3D, FAM50B, FAM53A, FAM72A, FAM72B, FAM72D, FAM76A, FAM76B, FAM83B, FAM83D, FAM83H, FAM8A1, FAN1, FANCI, FAP
FAR1, FAR2, FARP1, FARSA, FARSB, FAS, FASLG, FASN, FASTKD2, FAT1, FAT3, FAT4, FATE1, FAXC, FAXDC2, FBL, FBLN1, FBLN2, FBLN5, FBLN7, FBN1, FBN2, FBN3, FBXL17, FBXL19, FBXL2, FBXO2, FBXO38, FBXO45, FBXO5, FBXW9, FCAMR, FCAR, FCER1A, FCER1G, FCER2, FCGBP, FCGR1A, FCGR2A, FCGR2B, FCGR2C, FCGR3A, FCGR3B, FCGRT, FCHO1, FCHO2, FCMR, FCN1, FCN2, FCN3
FCRL1, FCRL2, FCRL3, FCRL4, FCRL5, FDCSP, FDFT1, FECH, FEN1, FER, FERMT1, FERMT2, FERMT3, FES, FETUB, FEZ1, FFAR1, FFAR2, FFAR3, FGA, FGB, FGD2, FGD5, FGF1, FGF10, FGF11, FGF12, FGF13, FGF14, FGF16, FGF17, FGF18, FGF19, FGF2, FGF20, FGF21, FGF23, FGF3, FGF4, FGF5, FGF6, FGF7, FGF8, FGF9, FGFBP1, FGFBP2, FGFR1, FGFR2, FGFR3, FGFR4
FGFRL1, FGG, FGL1, FGL2, FGR, FHL2, FHOD1, FIBCD1, FIBP, FICD, FIG4, FIMP, FIS1, FITM1, FITM2, FJX1, FKBP11, FKBP15, FKBP1A, FKBP1B, FKBP2, FKBP5, FKBP8, FKBPL, FKRP, FKTN, FLCN, FLNA, FLNB, FLNC, FLOT1, FLOT2, FLRT1, FLRT2, FLRT3, FLT1, FLT3, FLT3LG, FLT4, FLVCR1, FLVCR2, FMN1, FMN2, FMNL1, FMNL3, FMO1, FMO2, FMO3, FMO5, FMOD
FMR1, FMR1NB, FN1, FNBP1, FNBP1L, FNDC3A, FNDC3B, FNDC4, FNDC5, FNDC8, FNDC9, FOCAD, FOLH1, FOLR1, FOS, FOXL2, FOXO3, FOXRED1, FPGS, FPR1, FPR2, FRAS1, FREM1, FREM2, FRMD3, FRMD5, FRMD6, FRMPD1, FRMPD2, FRRS1L, FRS2, FRS3, FRYL, FRZB, FSHB, FSHR, FST, FSTL1, FSTL3, FSTL4, FSTL5, FTL, FUBP3, FUCA2, FUNDC1, FURIN, FUT1, FUT10, FUT11, FUT2
FUT3, FUT4, FUT7, FUT8, FUT9, FXR1, FXR2, FXYD1, FXYD2, FXYD3, FXYD6, FXYD7, FYB2, FYCO1, FYN, FZD1, FZD10, FZD2, FZD3, FZD4, FZD5, FZD6, FZD7, FZD8, FZD9, G1CT06, G3BP1, G3V150, G3V1B9, G5E9W2, G6PC1, G6PD, GAA, GAB2, GABARAP, GABARAPL1, GABBR1, GABBR2, GABRA1, GABRA2, GABRA3, GABRA4, GABRA5, GABRA6, GABRB1, GABRB2, GABRB3, GABRD, GABRE, GABRG1

Category: extracellular (part 1 of 3)